Organism: Homo sapiens
Source: UniProt location, location

Members (145):
- AGBL2, AGBL4, AHI1, ALMS1, ARHGAP35, ARL2BP, ARL6, ARMC9, ATXN10, AURKA, B9D1, B9D2, BBOF1, BBS5, BBS7, C11orf97, C2CD3, CADPS2, CAMSAP2, CAMSAP3, CBY1, CC2D2A, CCDC13, CCDC146, CCDC61, CCDC66, CCDC88A, CCP110, CCSAP, CCT4, CCT8, CDK10, CDKL5, CEP126, CEP131, CEP19, CEP20, CEP250, CEP290, CEP350, CEP41, CEP43, CEP78, CFAP126, CFAP144P1, CFAP157, CFAP20, CFAP206, CFAP298, CFAP410
- CIBAR1, CIBAR2, CILK1, CPLANE2, CROCC, CSNK1A1, CTNNB1, CYLD, DAAM1, DLG5, DYNC2I2, DYNC2LI1, DZANK1, DZIP1, DZIP1L, ENKD1, ENTR1, EVC, EVC2, FAM161A, FANK1, FUZ, GAS2L2, GAS8, HDAC6, IFT122, IFT140, IFT20, IFT46, IFT57, IFT80, IFT81, IFT88, INTU, JADE1, KATNIP, KIAA0586, KIF7, KIZ, LCA5, LRGUK, LUZP1, MAPK15, MARK4, MICAL3, MKS1, MLF1, NEDD9, NME3, NPHP4
- NUBP1, ODAD2, ODAD3, ODF2L, OFD1, PCM1, PDE6D, PKHD1, POC1A, POC1B, PTK2, PTPN23, RAB10, RAB28, RAB8A, RABEP2, RABL2B, RILPL1, RPGRIP1L, RTTN, SAXO1, SDCCAG8, SPACA9, SPATA7, SSX2IP, TAPT1, TBC1D31, TCTN1, TCTN2, TMEM216, TMEM67, TPGS1, TRAF3IP1, TTBK2, TTLL1, TTLL11, TTLL4, TTLL5, TTLL6, TTLL7, TTLL9, WDPCP, WDR11, WDR19, WDR35

Category: Cilium basal body